Organism: Saccharomyces cerevisiae S288C
Source: Saccharomyces Genome Database

Targets (1):
- YRA1 (YDR381W), RNA-binding protein YRA1: Western blot

Regulator: ULP1
Regulator gene: YPL020C, SUMO protease ULP1
